Juvenile hormone III acid (cpd16292) in ModelSEED biochemistry

formula C15H23O3, charge -1, mass 251.0; SMILES C/C(=C\C(=O)[O-])CC/C=C(\C)CC[C@H]1OC1(C)C; InChIKey DIAZNFMKLJLDNM-AQAKBEBOSA-M

Synonyms: (2E,6E,10R)-10,11-epoxy-3,7,11-trimethyl-2,6-dodecadienoate; (2E,6E)-9-[(2R)-3,3-dimethyloxiran-2-yl]-3,7-dimethylnona-2,6-dienoate; JH acid; juvenile hormone III carboxylate

KEGG C16504; MetaCyc CPD-12750; ChEBI 83274

Formed in:
- H2O + Juvenile hormone III <=> H+ + Methanol + Juvenile hormone III acid (rxn11535, EC 3.1.1.59)
- Farnesoic acid => Juvenile hormone III acid (rxn11542)
- NADPH + O2 + H+ + Farnesoic acid => H2O + NADP + Juvenile hormone III acid (rxn22125, EC 1.14.13.-)
- O2 + Farnesoic acid + Reduced flavin <=> H2O + H+ + Flavin + Juvenile hormone III acid (rxn46921, EC 1.14.14.128)
- O2 + Farnesoic acid + reduced [NADPH--hemoprotein reductase] <=> H2O + H+ + Juvenile hormone III acid + oxidized [NADPH--hemoprotein reductase] (rxn51780)
Consumed in:
- S-Adenosyl-L-methionine + Juvenile hormone III acid <=> S-Adenosyl-homocysteine + Juvenile hormone III (rxn11537, EC 2.1.1.-)
- H2O + Juvenile hormone III acid <=> (10S)-Juvenile hormone III acid diol (rxn11538)